Pathway figure: The multi-stage autophagic process
Paper: Autophagy. Latika Kohli, et al. Am J Pathol. 2010 Mar;176(3):1065-1071. PMC2832126, F1
Automatic matches of the figure's words to Homo sapiens gene names (unchecked): BCL2, PTEN, PDK1, RHEB, AMBRA1, UVRAG, ATG13, ATG10, ATG12, ATG5, ATG7, ATG3

Caption: Schematic illustration of the multi-stage autophagic process. A: Initiation of autophagy is under the control of the master regulator TOR, which negatively modulates autophagy by phosphorylation of downstream Atg proteins. Regulators of TOR activation/inactivation include the insulin signaling pathway, p53, and the Rheb GTPase. B: Membrane nucleation involves the formation of the Vps34 (Class III PI 3K) complex. This step is negatively regulated by Bc12 family members. C: Elongation of the membrane is mediated by two ubiquitin-like systems resulting in the formation of the autophagosome. D: The final stage of autophagy involves the docking and fusion of autophagosomes with lysosomes, with subsequent degradation of vesicular content by lysosomal proteases.
